Relations of Homo sapiens OR2H1 in Comparative Toxicogenomics Database, through Pathway Commons

OR2H1 is affected by (+)-catechin [PMID 24763279]; 2,3,7,8-tetrachlorodibenzodioxine [PMID 21296121]; benzo[a]pyrene [PMID 27901495]; crocidolite asbestos [PMID 17331233]; zoledronic acid [PMID 24714768].